MCCC2: innate immunity interactions
Curated in InnateDB. Organism: Homo sapiens.

- ADRB2 interacts with MCCC2 (physical association). coimmunoprecipitation, epithelial cell, embryonic kidney cell line, PMID 23798571; affinity chromatography technology, PMID 23798571